Pathway figure: Involvement of the DEGs of NC and IC associated with effects of ACTH(6-9)PGP peptide a day after IR conditions in striatum
Paper: Genes That Associated with Action of ACTH-like Peptides with Neuroprotective Potential in Rat Brain Regions with Different Degrees of Ischemic Damage. Ivan B. Filippenkov, et al. Int J Mol Sci. 2025 Jul;26(13). PMC12249733, F5
Text mining of the figure suggests these Homo sapiens genes: ACTR3B, TNFRSF11A, LILRB4, JUNB, MAPK11, CASP1, THBS4, NFATC2, NCF1, CD8A, IRF7, CYBB, SKAP2, MMP3, SELP, PIK3CD, OLR1, VAV3, SELE, IKBKE, FOS, ABCA1, ADRA2A, GRIK4, THRB, LYPD6B, PENK, CCK, TAC1, NTS, UCN2, P2RY1, AVP, C3AR1, PDE8B, KCNJ6, HAP1, GRIK1, NMU, GDNF, CAMK2D, GABRA5, GABRA3, GAD2, ATP2B4, SLC32A1, CACNA1A, CALCR, CRHR2, FGF22, GRIN2D, SSTR2, GABBR2, PDE10A, CXCR4, OXT, MCU, PRKCG

Caption: The involvement of the DEGs of NC and IC associated with effects of ACTH(6-9)PGP peptide a day after IR conditions in striatum. In the network, pathway clusters (NC and IC) are grouped in the white ellipses. The genes are represented by rectangular blocks colored according to their differential expression in IA-s vs. IR-s pairwise comparison. The only genes included were in the network were DEGs in IA-s vs. IR-s but not IA-f vs. IR-f at 24 h after tMCAO. The lines connecting the pathways and genes indicate the participation of the protein products of genes in the pathway functioning. Genes are grouped in accordance with their association with pathway clusters, as well as up/downregulation of their expression in IA-s vs. IR-s. Thus, four gene groups were revealed in the network. The KEGG databases from the DAVID database (2021 update) were used to annotate all clustered signaling pathways. Only DEGs and annotations with Padj < 0.05 were considered to be significant. Cytoscape 3.9.2 (Institute for Systems Biology, Seattle, WA, USA) was used to create the network
